Dikicioglu2018 - Genome-scale metabolic model of Saccharomyces cerevisiae including comprehensive iron metabolism network (BioModels MODEL1709260000): Glutathione metabolism
Organism: Saccharomyces cerevisiae S288C
11 reactions and 17 genes.
The model assigns no subsystems; reactions are grouped by the KEGG pathway of their KEGG reaction, so a group may be only a fragment of its pathway.

- ATP + L-cysteine + L-glutamate → ADP + H+ + L-gamma-glutamyl-L-cysteine + phosphate in the cytoplasm. gamma-glutamylcysteine synthetase, encoded by GSH1 [YJL101C].
- ATP + L-gamma-glutamyl-L-cysteine + L-glycine → ADP + glutathione + H+ + phosphate in the cytoplasm. glutathione synthetase, encoded by GSH2 [YOL049W].
- 2 glutathione + hydrogen peroxide ⇌ glutathione disulfide + 2 H2O in the cytoplasm. glutathione peridoxase, encoded by GPX2 [YBR244W] or GRX1 [YCL035C] or GRX2 [YDR513W] or HYR1 [YIR037W] or GPX1 [YKL026C].
- glutathione disulfide + H+ + NADPH → 2 glutathione + NADP(+) in the cytoplasm. glutathione oxidoreductase, encoded by (GRX1 [YCL035C] and GLR1 [YPL091W]) or (GRX3 [YDR098C] and GLR1 [YPL091W]) or (GRX2 [YDR513W] and GLR1 [YPL091W]) or (GRX4 [YER174C] and GLR1 [YPL091W]).
- 6-phospho-D-gluconate + NADP(+) → CO2 + D-ribulose 5-phosphate + NADPH in the cytoplasm. phosphogluconate dehydrogenase, encoded by GND2 [YGR256W] or GND1 [YHR183W]. PMID 24626.
- isocitrate + NADP(+) → 2-oxoglutarate + CO2 + NADPH in the peroxisome. isocitrate dehydrogenase (NADP+), peroxisomal, encoded by IDP3 [YNL009W]. PMID 9175438.
- putrescine + S-adenosylmethioninamine → 5'-S-methyl-5'-thioadenosine + H+ + spermidine in the cytoplasm. spermidine synthase, encoded by SPE3 [YPR069C].
- S-adenosylmethioninamine + spermidine → 5'-S-methyl-5'-thioadenosine + H+ + spermine in the cytoplasm. spermine synthase, encoded by SPE4 [YLR146C].
- glutathione disulfide + H+ + NADPH → 2 glutathione + NADP(+) in the mitochondrion. glutathione oxidoreductase, encoded by GRX5 [YPL059W] and GLR1 [YPL091W]. PMID 14672937.
- 2 glutathione + hydrogen peroxide ⇌ glutathione disulfide + 2 H2O in the mitochondrion. glutathione peroxidase, mitochondria, encoded by GRX5 [YPL059W]. PMID 12138088.
- isocitrate + NADP(+) → 2-oxoglutarate + CO2 + NADPH in the mitochondrion. isocitrate dehydrogenase, encoded by IDP1 [YDL066W]. PMID 1989987, 8099357.